LINC01202 (Homo sapiens): relations recorded in Comparative Toxicogenomics Database

LINC01202 is affected by S-(1,2-dichlorovinyl)-L-cysteine [PMID 35811015]; lipopolysaccharide [PMID 35811015].